Organism: Escherichia coli str. K-12 substr. MG1655
Source: Abasy Atlas
Method: natural decomposition of the regulatory network into locally independent modules

Genes:
- gntK: GntK
- gntR: GntR DNA-binding transcriptional repressor
- gntT: gluconate transporter GntT
- gntU: gluconate transporter GntU
- gntX: protein involved in utilization of DNA as a carbon source
- idnD: L-idonate 5-dehydrogenase
- idnK: D-gluconate kinase, thermosensitive
- idnO: 5-keto-D-gluconate 5-reductase
- idnR: IdnR transcriptional regulator
- idnT: L-idonate / 5-ketogluconate / gluconate transporter IdnT

Regulatory module: Module M56.13: D-gluconate metabolic process
Enriched processes: D-gluconate metabolic process (GO:0019521, q = 4.2e-12); D-gluconate catabolic process (GO:0046177, q = 1.1e-07); L-idonate catabolic process (GO:0046183, q = 2.6e-08)
